MNXR115042: methyltransferase cap1

Reaction: S-adenosyl-L-homocysteine (MNXM1102167) + H(+) (MNXM1) + a 5'-(N7-methyl 5'-triphosphoguanosine)-(2'-O-methyl-ribonucleotide)-[mRNA] (MNXM741055) = a 5'-(N7-methyl 5'-triphosphoguanosine)-(ribonucleotide)-[mRNA] (MNXM1104795) + S-adenosyl-L-methionine (MNXM1363767)
Mass and charge balanced.
EC numbers: 2.1.1.57 (methyltransferase cap1)

The same reaction in each source database:
- MetaCyc 2.1.1.57-RXN: S-adenosyl-L-methionine + a 5'-(N7-methyl 5'-triphosphoguanosine)-(ribonucleotide)-[mRNA] => a 5'-(N7-methyl 5'-triphosphoguanosine)-(2'-O-methyl-ribonucleotide)-[mRNA] + S-adenosyl-L-homocysteine + H+
